# 2,3-Dimethyl-5-phytylquinol
KEGG compound C15883
Also called: 2,3-Dimethyl-5-phytyl-1,4-hydroquinone; 2,3-Dimethyl-6-phytylbenzene-1,4-diol

Properties
* Formula: C28H48O2
* Exact mass: 416.3654
* Mol weight: 416.68

Reactions
* 2-Methyl-6-phytylquinol + S-Adenosyl-L-methionine <=> 2,3-Dimethyl-5-phytylquinol + S-Adenosyl-L-homocysteine (R07501, EC 2.1.1.295)
* 2,3-Dimethyl-5-phytylquinol <=> gamma-Tocopherol (R07502, EC 5.5.1.24)

Pathways
* Ubiquinone and other terpenoid-quinone biosynthesis (map00130)
* Metabolic pathways (map01100)
* Biosynthesis of secondary metabolites (map01110)
* Biosynthesis of cofactors (map01240)

Modules
* Tocopherol/tocotorienol biosynthesis, homogentisate + phytyl/geranylgeranyl-PP => tocopherol/tocotorienol (M00112)

Cross-references
* PubChem: 47205203
* ChEBI: 75407
* KNApSAcK: C00007591
* J-GLOBAL: J1.039.810J
